MNXR133702: N-acyl-aliphatic-L-amino acid amidohydrolase

Reaction: chloroacetate (MNXM1468) + L-phenylalanine (MNXM741664) = N-Chloroacetyl-alpha-L-phenylalanine (MNXM168534) + H2O (WATER)
Not balanced or not checked.
Compounds:
- chloroacetate (MNXM1468; chebi:23123), C2H2ClO2, charge -1, SMILES O=C([O-])CCl
- L-phenylalanine (MNXM741664; chebi:58095), C9H11NO2, charge 0, SMILES [NH3+][C@@H](CC1=CC=CC=C1)C(=O)[O-]
- N-Chloroacetyl-alpha-L-phenylalanine (MNXM168534; sabiorkM:23245)
- H2O (WATER; mnx:WATER), H2O, charge 0, SMILES [H]O[H]
EC numbers: 3.5.1.14 (N-acyl-aliphatic-L-amino acid amidohydrolase)

The same reaction in each source database:
- SABIO-RK 8124: H2O + N-Chloroacetyl-alpha-L-phenylalanine = L-Phenylalanine + Chloroacetic acid
